PIK3R3 (Homo sapiens): relations recorded in Comparative Toxicogenomics Database
Pathway Commons computed the links between genes from records about chemicals. Many just mean that two genes share a chemical or a treatment in the cited papers.

PIK3R3 changes the state of IL1B [PMID 34773593]; IL6 [PMID 34773593]; TNF [PMID 34773593].
PIK3R3 controls expression of BAX [PMID 34773593]; PCNA [PMID 34773593].
PIK3R3 has its expression controlled by NOG [PMID 27188386]; TGFB1 [PMID 30165855].
PIK3R3 is affected by 17beta-estradiol [PMID 19619570, 26865669, 30165855]; 2,3,7,8-tetrachlorodibenzodioxine [PMID 16714409, 19619570, 19770486, 19933214, 25975270, 26290441 and 2 more]; 4,4'-sulfonyldiphenol [PMID 27685785]; 8-Br-cAMP [PMID 22079614]; Arsenic [PMID 25304211]; BKM120 [PMID 36139627]; CGP 52608 [PMID 28238834]; Copper [PMID 30911355]; Glyphosate [PMID 17984146, 31295307]; N(alpha)-methyl-L-tryptophan [PMID 31054353]; N-methyl-4-phenylpyridinium [PMID 34773593]; Resveratrol [PMID 18586690]; Silver [PMID 26551752]; T-2 toxin [PMID 34581912]; Vanadium [PMID 19000753]; Zinc deficiency [PMID 19071009]; afimoxifene [PMID 21233418]; all-trans-retinoic acid [PMID 23724009]; aristolochic acid A [PMID 33212167]; bisphenol A [PMID 31601247]; calcitriol [PMID 26485663]; carbamazepine [PMID 24752500, 25979313]; carmustine [PMID 15980968]; chelator [PMID 30911355]; chenodeoxycholic acid [PMID 33819548].
PIK3R3 is affected by cisplatin [PMID 27392435, 27594783]; clomiphene [PMID 26865669]; copper(II) sulfate [PMID 19549813]; cyclosporin A [PMID 20106945]; deguelin [PMID 33512557]; deoxycholic acid [PMID 33819548]; diclofenac [PMID 24752500]; diethylstilbestrol [PMID 26865669]; dorsomorphin [PMID 27188386]; doxorubicin [PMID 29803840]; entinostat [PMID 26272509, 27188386]; estrogen [PMID 21233418]; estrone [PMID 26865669]; ethyl methanesulfonate [PMID 23649840]; formaldehyde [PMID 20655997, 23649840]; fulvestrant [PMID 26865669, 31601247]; genistein [PMID 15378649, 26865669]; glycochenodeoxycholic acid [PMID 33819548]; glycocholic acid [PMID 33819548]; glycodeoxycholic acid [PMID 33819548]; hexestrol [PMID 26865669]; iron dichloride [PMID 35984750]; leflunomide [PMID 28988120]; melphalan [PMID 22363485]; mestranol [PMID 26865669].
PIK3R3 is affected by methyl methanesulfonate [PMID 23649840]; methylarsonous acid [PMID 23487506]; methylisothiazolinone [PMID 31629900]; ochratoxin A [PMID 30763683]; paracetamol [PMID 29067470, 33387578, 33819548]; paraquat [PMID 24130211]; polychlorobiphenyl [PMID 21334430]; potassium chromate [PMID 22714537]; progesterone [PMID 21795739]; propanal [PMID 26079696]; quercetin [PMID 30152185]; raloxifene hydrochloride [PMID 26865669]; silicon dioxide [PMID 25351596]; silver molecular entity [PMID 29703973]; sodium arsenite [PMID 20886546]; sotorasib [PMID 36139627]; sulforaphane [PMID 31838189]; sunitinib [PMID 31533062]; tartrazine [PMID 33819548]; tert-butyl hydroperoxide [PMID 15336504]; torkinib [PMID 30679557]; trametinib [PMID 36139627]; triclosan [PMID 33819548]; urethane [PMID 28818685]; valproic acid [PMID 17963808, 23179753, 25979313, 29154799].
PIK3R3 is in a complex with RORA.